Organism: Homo sapiens

Regulation collected from pathway and interaction resources:
1. S100A4 (Protein S100-A4) inhibits [this gene product] [BioGRID, DIP, HINT, HPRD, IntAct, SIGNOR; PMID 37509135, 20421509, 22483112, 22460785, 24830809, 33961781, 15289939, 9405067, 31837246, 16707441]
2. PRKCA (Protein kinase C alpha type) acts on [this gene product] [Adhesome, BEL-Large-Corpus, Kinexus, NetworKIN, PhosphoNetworks, PhosphoSite, iPTMnet, phosphoELM; PMID 1899200, 91113708, 9545325, 17570479, 17567956, 21316371, 25544611, 29208598, 15212693]
3. CSNK2A1 (Casein kinase II subunit alpha) activates [this gene product] [HPRD, PhosphoSite, SIGNOR, iPTMnet, phosphoELM; PMID 18971378, 19826041, 22123909, 24462114, 30087119, 30267961, 17567956, 21316371]
4. TRPM7 (Transient receptor potential cation channel subfamily M member 7) acts on [this gene product] [Adhesome, Kinexus, PhosphoSite, SPIKE, TRIP, iPTMnet, phosphoELM; PMID 16407977, 18394644, 18675813]
5. CHUK (Inhibitor of nuclear factor kappa-B kinase subunit alpha) acts on [this gene product] [PhosphoPoint, SPIKE; PMID 14743216, 17145710]
6. IKBKE (Inhibitor of nuclear factor kappa-B kinase subunit epsilon) acts on [this gene product] [PhosphoPoint, SPIKE; PMID 14743216, 17145710]
7. MAP3K3 (Mitogen-activated protein kinase kinase kinase 3) acts on [this gene product] [PhosphoPoint, SPIKE; PMID 14743216, 17145710]
8. RIPK2 (Receptor-interacting serine/threonine-protein kinase 2) acts on [this gene product] [PhosphoPoint, SPIKE; PMID 14743216, 17145710]
9. DLC1 (Rho GTPase-activating protein 7) inhibits [this gene product] [SIGNOR; PMID 26977077]
10. RIOK1 (Serine/threonine-protein kinase RIO1) activates [this gene product] [SIGNOR; PMID 39488790]
11. SPC25 (Kinetochore protein Spc25) activates [this gene product] [SIGNOR; PMID 39488790]
12. SRC (Proto-oncogene tyrosine-protein kinase Src) acts on [this gene product] [PhosphoSite, iPTMnet; PMID 25635050]
13. TTN (Titin) acts on [this gene product] [HPRD, PhosphoPoint; PMID 8063857]
14. Signalling regulators without a cited paper, each acts on [this gene product]: CSNK2B [PhosphoSite]; PRKCB, PRKCD, PRKCE, PRKCG [PhosphoSite, phosphoELM]
15. AR (Androgen receptor) regulates transcription of [this gene product] [HTRIdb; PMID 20610535]
16. FOXP3 (Forkhead box protein P3) regulates transcription of [this gene product] [HTRIdb; PMID 20554955]
17. RUNX1 (Runt-related transcription factor 1) induces transcription of [this gene product] [Pavlidis2021, ReMap, DoRothEA confidence D; PMID 22898599]
18. TFE3 (Transcription factor E3) induces transcription of [this gene product] [SIGNOR; PMID 11467950]
19. TFEC (Transcription factor EC) induces transcription of [this gene product] [SIGNOR; PMID 11467950]
20. USF1 (Upstream stimulatory factor 1) induces transcription of [this gene product] [RegNetwork, SIGNOR, TRED, TRRUST, DoRothEA confidence A; PMID 11467950]
21. USF2 (Upstream stimulatory factor 2) induces transcription of [this gene product] [RegNetwork, SIGNOR, TRED, TRRUST, DoRothEA confidence A; PMID 11467950]
22. hsa-miR-124-3p targets the mRNA of [this gene product] [miRTarBase; PMID 32711535, 33330445]
23. hsa-let-7f-5p targets the mRNA of [this gene product] [miRTarBase; PMID 21533124]
24. Phosphorylation at Tyr158 by SRC [PhosphoSite]
25. Phosphorylation at Thr1800 by TRPM7 [KEA, PhosphoSite, phosphoELM; PMID 18394644, 18675813]
26. Phosphorylation at Ser1803 by TRPM7 [KEA, PhosphoSite, phosphoELM; PMID 18394644]
27. Phosphorylation at Ser1808 by TRPM7 [KEA, PhosphoSite, phosphoELM; PMID 18394644]
28. Phosphorylation at Ser1915 by PRKCA [KEA; PMID 17570479, 9545325]
29. Phosphorylation at Ser1916 by PRKCA [BEL-Large-Corpus, KEA, PhosphoNetworks, PhosphoSite, phosphoELM; PMID 1899200, 91113708, 9545325, 15212693]; CSNK2A1 [PhosphoSite]; PRKCB [PhosphoSite, phosphoELM]; CSNK2B [PhosphoSite]; PRKCG [PhosphoSite, phosphoELM]; PRKCD [PhosphoSite, phosphoELM]; PRKCE [PhosphoSite, phosphoELM]
30. Phosphorylation at Ser1943 by CSNK2A1 [HPRD, PhosphoSite, SIGNOR, phosphoELM; PMID 17567956, 18971378, 21316371, 22123909]; RIOK1 [SIGNOR; PMID 39488790]
31. Binding partners, no direction known: ACTB [Adhesome, KEGG, Wang; PMID 10592173]; ASCC2 [HPRD, SPIKE; PMID 16169070]; CXCR4 [HPRD, SPIKE; PMID 12421915, 17145710]; GRB2 [Adhesome, HINT, IntAct, Lit-BM-17, SPIKE; PMID 20936779, 12577067, 24189400, 17145710]; HSP90AB1 [HINT, SPIKE; PMID 16263121, 26496610, 17145710]; MEN1 [HPRD, SPIKE; PMID 14508515, 17145710]; MYH10 [HINT, HPRD; PMID 16596254, 26496610, 36929633]; [this gene product] [DIP, IntAct; PMID 22483112]; MYL12A [HINT, Wang; PMID 26496610, 35271311]; MYL12B [HINT, KEGG, Wang; PMID 33961781, 35271311]; MYL9 [HINT, HPRD, SPIKE, Wang; PMID 35271311, 16169070]; MYOM1 [Adhesome, HPRD; PMID 7588733]; PTPN6 [Adhesome, HPRD; PMID 12705885]; RAC1 [Adhesome, SPIKE; PMID 20936779]; S100P [IntAct, SPIKE; PMID 15171681, 31837246, 17145710]; SVIL [Adhesome, HPRD; PMID 17925381, 12202484]; YWHAZ [Lit-BM-17, SPIKE; PMID 20618440, 20936779]

Intercellular roles and location: intracellular, intracellular intercellular related, plasma membrane, receptor
NetPath pathways: Epidermal growth factor receptor (EGFR)

Target: MYH9
Identifier: P35579
Protein name: Myosin-9